Reaction: spermidine (MNXM124) + Enzyme-Glutathione complex (MNXM163371) = Enzyme-Glutathione-Spermidine complex (MNXM163805)
Not balanced or not checked.
Compounds:
- spermidine (MNXM124; chebi:57834), C7H22N3, charge 3, SMILES [NH3+]CCCC[NH2+]CCC[NH3+]
- Enzyme-Glutathione complex (MNXM163371; sabiorkM:29810)
- Enzyme-Glutathione-Spermidine complex (MNXM163805; sabiorkM:29807)

The same reaction in each source database:
- SABIO-RK: Spermidine + Enzyme-Glutathione complex = Enzyme-Glutathione-Spermidine complex

Names: trypanothione synthase
EC numbers: 6.3.1.9 (trypanothione synthase)
Source identifiers: SABIO-RK 14056
MetaNetX MNXR132584
